MNXR173155: D-Galactose:oxygen 6-oxidoreductase

Reaction: beta-D-galactose + O2 + H2O = D-galactonate + H(+) + H2O2
Mass and charge balanced.
Compounds:
- beta-D-galactose (MNXM112; chebi:27667), C6H12O6, charge 0, SMILES OC[C@H]1O[C@@H](O)[C@H](O)[C@@H](O)[C@H]1O
- O2 (MNXM735438; chebi:15379), O2, charge 0, SMILES O=O
- H2O (WATER; mnx:WATER), H2O, charge 0, SMILES [H]O[H]
- D-galactonate (MNXM1734; chebi:12931), C6H11O7, charge -1, SMILES O=C([O-])[C@H](O)[C@@H](O)[C@@H](O)[C@H](O)CO
- H(+) (MNXM1; mnx:PROTON), H, charge 1, SMILES [H+]
- H2O2 (MNXM732620; chebi:16240), H2O2, charge 0, SMILES [H]OO[H]
EC numbers: 1.1.3.9 (galactose oxidase)

The same reaction in each source database:
- ModelSEED rxn15132 (D-Galactose:oxygen 6-oxidoreductase; R01098): H2O + O2 + beta D-Galactose = H2O2 + H+ + D-Galactonate
